EC 2.2.1.12: 3-acetyloctanal synthase (BRENDA)
Reaction: pyruvate + (E)-oct-2-enal = (S)-3-acetyloctanal + CO2
Class: Transferases > Transferring aldehyde or ketonic groups > Transketolases and transaldolases
Synonyms: pigD
MetaCyc pathways: prodigiosin biosynthesis

Protein:
- Serratia sp., Serratia marcescens [Williamson 2005, Mueller 2013]
- pigD (Q5W251); Serratia marcescens [Dresen 2010, Kasparyan 2014]

Natural substrates and products:
- pyruvate + (E)-oct-2-enal -> (S)-3-acetyloctanal + CO2; Serratia marcescens [Mueller 2013]
- pyruvate + (E)-oct-2-enal -> (S)-3-acetyloctanal + CO2 (first step in the biosynthesis of the red pigment, prodigiosin); Serratia marcescens [Dresen 2010]
- pyruvate + (E)-oct-2-enal -> (S)-3-acetyloctanal + CO2 (the enzyme participates in the biosynthesis of the antibiotic prodigiosin); Serratia sp. [Williamson 2005]

Substrates and products:
- PigD catalyzes 1,2-additions using 2-oxoacids as donor substrates and aldehydes as acceptors. In the case of ketones as acceptors PigD catalyzes the 1,4-addition. Although pyruvate is the preferred donor substrate, 2-oxobutanoate is also employed using (E)-4-(4-chlorophenyl)-but-3-en-2-one as an acceptor; Serratia marcescens [Dresen 2010]
- 2-oxobutanoate + (3E)-4-(4-chlorophenyl)but-3-en-2-one -> ?; Serratia marcescens [Dresen 2010]
- pyruvate + (2E)-1,3-diphenylprop-2-en-1-one -> (3R)-1,3-diphenylpentane-1,4-dione + CO2 (the PigD-catalyzed reaction yields 3% 1,4-carboligation product, with an enantiomeric excess above 99%); Serratia marcescens [Dresen 2010]
- pyruvate + (2E)-3-(2-hydroxyphenyl)-1-phenylprop-2-en-1-one -> (3R)-3-(2-hydroxyphenyl)-1-phenylpentane-1,4-dione + CO2 (the PigD-catalyzed reaction yields 39% 1,4-carboligation product, with an enantiomeric excess above 99%); Serratia marcescens [Dresen 2010]
- pyruvate + (2E)-3-(4-methoxyphenyl)-1-phenylprop-2-en-1-one -> (3R)-3-(4-methoxyphenyl)-1-phenylpentane-1,4-dione + CO2; Serratia marcescens [Dresen 2010]
- pyruvate + (3E)-4-(4-chlorophenyl)but-3-en-2-one -> (3R)-3-(4-chlorophenyl)hexane-2,5-dione + CO2 (39% conversion. (3R)-3-(4-Chlorophenyl)hexane-2,5-dione is produced with 75% enantiomeric excess); Serratia marcescens [Kasparyan 2014]
- pyruvate + (3E)-4-(4-chlorophenyl)but-3-en-2-one -> (3R)-3-(4-chlorophenyl)hexane-2,5-dione + CO2 (the PigD-catalyzed reaction yields 13% 1,4-carboligation product, with an enantiomeric excess above 99%); Serratia marcescens [Dresen 2010]
- pyruvate + (3E)-4-(4-hydroxy-3-methoxyphenyl)but-3-en-2-one -> (3R)-3-(4-hydroxy-3-methoxyphenyl)hexane-2,5-dione + CO2; Serratia marcescens [Dresen 2010]
- pyruvate + (3E)-4-(furan-2-yl)but-3-en-2-one -> (3R)-3-(furan-2-yl)hexane-2,5-dione + CO2 (10% conversion); Serratia marcescens [Dresen 2010]
- pyruvate + (3E)-4-(furan-2-yl)but-3-en-2-one -> 3-(furan-2-yl)hexane-2,5-dione + CO2 (11% conversion); Serratia marcescens [Kasparyan 2014]
- pyruvate + (3E)-4-(thiophen-2-yl)but-3-en-2-one -> (3S)-3-(thiophen-2-yl)hexane-2,5-dione + CO2 (15% conversion); Serratia marcescens [Dresen 2010]
- pyruvate + (3E)-4-phenylbut-3-en-2-one -> (3R)-3-phenylhexane-2,5-dione + CO2 (10% conversion. (3R)-3-Phenylhexane-2,5-dione is produced with 82-95% enantiomeric excess); Serratia marcescens [Kasparyan 2014]
- pyruvate + (3E)-4-phenylbut-3-en-2-one -> (3R)-3-phenylhexane-2,5-dione + CO2 (the PigD-catalyzed reaction yields 7% 1,4-carboligation product, with an enantiomeric excess above 95%); Serratia marcescens [Dresen 2010]
- pyruvate + (3E)-dec-3-en-2-one -> (3S)-3-hexylhexane-2,5-dione + CO2 (the PigD-catalyzed reaction yields 30% 1,4-carboligation product, with an enantiomeric excess above 99%); Serratia marcescens [Dresen 2010]
- pyruvate + (3E)-non-3-en-2-one -> (3S)-3-pentylhexane-2,5-dione + CO2 (37% conversion. (3S)-3-pentylhexane-2,5-dione is produced with more than 99% enantiomeric excess); Serratia marcescens [Kasparyan 2014]
- pyruvate + (3E)-non-3-en-2-one -> (3S)-3-pentylhexane-2,5-dione + CO2 (the PigD-catalyzed reaction yields 38% 1,4-carboligation product, with an enantiomeric excess above 99%); Serratia marcescens [Dresen 2010]
- pyruvate + (E)-oct-2-enal -> (S)-3-acetyloctanal + CO2; Serratia marcescens, Serratia sp. [Dresen 2010, Williamson 2005]
- pyruvate + 3-phenylbut-3-en-2-one -> (3R)-3-phenylhexane-2,5-dione + CO2; Serratia marcescens [Dresen 2010]
- pyruvate + but-3-en-2-one -> hexane-2,5-dione + CO2 (8% conversion); Serratia marcescens [Kasparyan 2014]
- pyruvate + S-[2-(acetylamino)ethyl] (2E)-oct-2-enethioate -> S-[2-(acetylamino)ethyl] (2E)-oct-2-enethioate + CO2 (highest conversion of all tested substrates into the 1,4-addition product); Serratia marcescens [Dresen 2010]
- pyruvate + S-[2-(acetylamino)ethyl] (2E)-oct-2-enethioate -> S-[2-(acetylamino)ethyl] 3-acetyloctanethioate + CO2 (75% conversion); Serratia marcescens [Kasparyan 2014]

Cofactors:
- thiamine diphosphate; Serratia marcescens [Mueller 2013]
- thiamine diphosphate (required); Serratia marcescens, Serratia sp. [Dresen 2010, Williamson 2005]

Function:
- metabolism (the enzyme participates in the biosynthesis of the antibiotic prodigiosin); Serratia sp. [Williamson 2005]

pH optimum:
- 7.5 (assay at); Serratia marcescens [Kasparyan 2014]

Temperature optimum:
- 30 °C (assay at); Serratia marcescens [Dresen 2010, Kasparyan 2014]

Cloning:
- the gene is cloned the gene with an attached hexahistidine (His6) tag at the C terminus; Serratia marcescens [Dresen 2010]

Names used:
- pigD; Serratia marcescens, Serratia sp. [Dresen 2010, Kasparyan 2014, Williamson 2005, Mueller 2013]

References:
[Dresen 2010] Dresen, C.; Richter, M.; Pohl, M.; Lüdeke, S.; Müller, M. The enzymatic asymmetric conjugate umpolung reaction (2010), Angew. Chem. Int. Ed. Engl., 49, 6600-6603.
[Kasparyan 2014] Kasparyan, E.; Richter, M.; Dresen, C.; Walter, L.S.; Fuchs, G.; Leeper, F.J.; Wacker, T.; Andrade, S.L.; Kolter, G.; Pohl, M.; Mueller, M. Asymmetric Stetter reactions catalyzed by thiamine diphosphate-dependent enzymes (2014), Appl. Microbiol. Biotechnol., 98, 9681-9690.
[Williamson 2005] Williamson, N.R.; Simonsen, H.T.; Ahmed, R.A.; Goldet, G.; Slater, H.; Woodley, L.; Leeper, F.J.; Salmond, G.P. Biosynthesis of the red antibiotic, prodigiosin, in Serratia: identification of a novel 2-methyl-3-n-amyl-pyrrole (MAP) assembly pathway, definition of the terminal condensing enzyme, and implications for undecylprodigiosin biosynthesis in Streptomyces (2005), Mol. Microbiol., 56, 971-989.
[Mueller 2013] Mueller, M.; Sprenger, G.A.; Pohl, M. CC bond formation using ThDP-dependent lyases (2013), Curr. Opin. Chem. Biol., 17, 261-270.